D-tagatose 6-phosphate degradation in Shigella flexneri serotype 5b (strain 8401)

Class: Carbohydrate metabolism

Sub-pathway: D-glyceraldehyde 3-phosphate and glycerone phosphate from D-tagatose 6-phosphate
Step 2 of 2: D-tagatose-1,6-bisphosphate aldolase subunit GatY, gene gatY (SFV_2151), UniProt Q0T342, EC 4.1.2.40
  D-tagatofuranose 1,6-bisphosphate = D-glyceraldehyde 3-phosphate + dihydroxyacetone phosphate [RHEA:22948]
  Cofactors: Zn(2+)
  Function: Catalytic subunit of the tagatose-1,6-bisphosphate aldolase GatYZ, which catalyzes the reversible aldol condensation of dihydroxyacetone phosphate (DHAP or glycerone-phosphate) with glyceraldehyde 3-phosphate (G3P) to produce tagatose 1,6-bisphosphate (TBP). Requires GatZ subunit for full activity and stability. Is involved in the catabolism of galactitol.
  Evidence for the pathway: by sequence model
Step 2 of 2: D-tagatose-1,6-bisphosphate aldolase subunit GatZ, gene gatZ (SFV_2150), UniProt Q0T343
  Function: Component of the tagatose-1,6-bisphosphate aldolase GatYZ that is required for full activity and stability of the Y subunit. Could have a chaperone-like function for the proper and stable folding of GatY. When expressed alone, GatZ does not show any aldolase activity. Is involved in the catabolism of galactitol.
  Evidence for the pathway: by sequence model
